Relations of Homo sapiens STARD7-AS1 in Comparative Toxicogenomics Database, through Pathway Commons

STARD7-AS1 is affected by aflatoxin B1 [PMID 27153756]; aristolochic acid A [PMID 33212167]; benzo[a]pyrene [PMID 27901495]; cadmium atom [PMID 35301059]; cisplatin [PMID 27392435].